# Ganglioside Fuc-GD1b(d20:1(4E))

SwissLipids class SLM:000758440.
Synonyms: alpha-L-fucosyl-(1->2)-beta-D-galactosyl-(1->3)-N-acetyl-beta-D-galactosaminyl-(1->4)-[N-acetyl-alpha-neuraminosyl-(2->8)-N-acetyl-alpha-neuraminosyl-(2->3)]-beta-D-galactosyl-(1->4)-beta-D-glucosyl-(1<->1')-ceramide(d20:1(4E))(2-)
Parent class: alpha-L-fucosyl-(1->2)-beta-D-galactosyl-(1->3)-N-acetyl-beta-D-galactosaminyl-(1->4)-[alpha-N-acetylneuraminosyl-(2->8)-alpha-N-acetylneuraminosyl-(2->3)]-beta-D-galactosyl-(1->4)-beta-D-glucosyl-(11')-ceramide
Formula: C75H125N4O43R
SMILES: [C@@]1(O[C@]([C@@H]([C@H](C1)O)NC(C)=O)([C@@H]([C@@H](CO)O)O)[H])(C([O-])=O)O[C@@H]([C@H]([C@@]2(O[C@](C[C@H](O)[C@H]2NC(=O)C)(C([O-])=O)O[C@H]3[C@H]([C@H](O[C@H]([C@@H]3O)O[C@@H]4[C@H](O[C@H]([C@@H]([C@H]4O)O)OC[C@@H]([C@@H](/C=C/CCCCCCCCCCCCCCC)O)NC(=O)*)CO)CO)O[C@H]5[C@@H]([C@H]([C@H]([C@H](O5)CO)O)O[C@@H]6O[C@@H]([C@@H]([C@@H]([C@H]6O[C@@H]7O[C@H]([C@H]([C@H]([C@@H]7O)O)O)C)O)O)CO)NC(C)=O)[H])O)CO
ChEBI: CHEBI:141762
Lipid structures in the class: 85